urea decomposition in an organism that the file does not name
Subsystem of OptFlux repository model iSR432, a genome-scale metabolic model of an organism that the file does not name. It holds 1 reaction.

1. urease, EC 3.5.1.5
   2 H+ + H2O + Urea CH4N2O -> CO2 + 2 Ammonium  (cytosol)